12-(3-adamantan-1-ylureido)dodecanoic acid
Homo sapiens, Comparative Toxicogenomics Database, MeSH C504897

Interactions in context:
- 12-(3-adamantan-1-ylureido)dodecanoic acid inhibits the reaction [TGFB1 protein results in increased expression of ACTA2 mRNA] (PMID 28694203)
- 12-(3-adamantan-1-ylureido)dodecanoic acid inhibits the reaction [TGFB1 protein results in increased expression of ACTA2 protein] (PMID 28694203)
- 12-(3-adamantan-1-ylureido)dodecanoic acid inhibits the reaction [TGFB1 protein results in decreased expression of CDH1 mRNA] (PMID 28694203)
- 12-(3-adamantan-1-ylureido)dodecanoic acid inhibits the reaction [TGFB1 protein results in decreased expression of CDH1 protein] (PMID 28694203)
- 12-(3-adamantan-1-ylureido)dodecanoic acid inhibits the reaction [TGFB1 protein results in increased expression of EPHX2 protein] (PMID 28694203)
- 12-(3-adamantan-1-ylureido)dodecanoic acid inhibits the reaction [TGFB1 protein results in increased phosphorylation of SMAD2 protein] (PMID 28694203)
- 12-(3-adamantan-1-ylureido)dodecanoic acid inhibits the reaction [TGFB1 protein results in increased phosphorylation of SMAD3 protein] (PMID 28694203)
- 12-(3-adamantan-1-ylureido)dodecanoic acid inhibits the reaction [TGFB1 protein results in decreased secretion of 14,15-epoxy-5,8,11-eicosatrienoic acid] (PMID 28694203)

Effects on cell and tissue processes:
- 12-(3-adamantan-1-ylureido)dodecanoic acid results in decreased cell population proliferation, in Bronchi, Epithelial Cells, Cell Line (PMID 28694203)
- 12-(3-adamantan-1-ylureido)dodecanoic acid results in decreased cell population proliferation, in Lung, Fibroblasts, Cell Line (PMID 28694203)
- 12-(3-adamantan-1-ylureido)dodecanoic acid results in decreased lactate dehydrogenase activity, in Bronchi, Epithelial Cells, Cell Line (PMID 28694203)
- 12-(3-adamantan-1-ylureido)dodecanoic acid results in decreased lactate dehydrogenase activity, in Lung, Fibroblasts, Cell Line (PMID 28694203)
